GAS1 (Homo sapiens): relations recorded in Comparative Toxicogenomics Database
Pathway Commons computed the links between genes from records about chemicals. Many just mean that two genes share a chemical or a treatment in the cited papers.

GAS1 has its expression controlled by IFNA1 [PMID 20370541]; IFNA13 [PMID 20370541]; NOG [PMID 27188386]; TGFB1 [PMID 30165855].
GAS1 is affected by 1-nitropyrene [PMID 19041380]; 17beta-estradiol [PMID 14699072, 18191855, 30165855]; 2,3,7,8-tetrachlorodibenzodioxine [PMID 11007951, 15800033, 16611356, 23994337, 26290441, 33387578]; 2-methylcholine [PMID 21179406]; 4,4'-sulfonyldiphenol [PMID 25912373]; Arsenic [PMID 24525453, 32525701]; Arsenic Trioxide [PMID 21183792, 26705709]; CGP 52608 [PMID 28238834]; FREE Fe [PMID 12393473]; Iron [PMID 12393473]; O-methyleugenol [PMID 32234424]; Silver [PMID 26551752]; acrylamide [PMID 32763439]; aflatoxin B1 [PMID 32234424]; all-trans-retinoic acid [PMID 21934132]; benzo[a]pyrene [PMID 27901495, 32234424]; benzo[a]pyrene diol epoxide I [PMID 19150397]; butan-1-ol [PMID 29432896]; cadmium atom [PMID 21120746]; cadmium dichloride [PMID 12160620, 26472689]; cadmium sulfate [PMID 18654764]; calcitriol [PMID 26485663]; cannabidiol [PMID 27932991]; cobalt dichloride [PMID 18654764]; crotonaldehyde [PMID 20471460].
GAS1 is affected by cycloheximide [PMID 11007951]; diallyl disulfide [PMID 36758788]; divanadium pentaoxide [PMID 17459161]; dorsomorphin [PMID 27188386]; entinostat [PMID 26272509, 27188386]; ethanol [PMID 29432896]; formaldehyde [PMID 27664576, 28937961]; gemcitabine [PMID 17039268]; hydroquinone [PMID 31256213]; lamivudine [PMID 15784690]; lead(II) chloride [PMID 18654764]; melphalan [PMID 22363485]; mercury dibromide [PMID 26272509, 27188386]; p-chloromercuribenzoic acid [PMID 26272509, 27188386]; paracetamol [PMID 22230336, 26690555, 29067470, 33387578]; phenylmercury acetate [PMID 26272509, 27188386]; progesterone [PMID 21540246]; rotenone [PMID 29955902]; silicon dioxide [PMID 22300531, 23221170, 25351596]; sulforaphane [PMID 31838189]; tamoxifen [PMID 14699072, 17555576]; thapsigargin [PMID 29453283]; triclosan [PMID 30510588]; valproic acid [PMID 23179753, 24935251, 25192806, 28001369, 29154799]; zidovudine [PMID 15784690, 20370541].
GAS1 is in a complex with RORA.